SMC1A
Type: protein
Organism: Homo sapiens
Identifier: Q14683
Protein name: Structural maintenance of chromosomes protein 1A

Curated causal relations that act on it:
- ATM (Serine-protein kinase ATM) up-regulates the activity of SMC1A by phosphorylation at Ser966 (GEDSVSGsQRISSIY).
  Evidence (PMID 11877376; Homo sapiens, GM0536 cell): Atm phosphorylates Smc1 on serines 957 and 966 in vitro and in vivo, and expression of an Smc1 protein mutated at these phosphorylation sites abrogates the ionizing irradiation-induced S phase cell cycle checkpoint
- ATM (Serine-protein kinase ATM) up-regulates SMC1A by phosphorylation at Ser957 (ISQEEGSsQGEDSVS), Ser966 (GEDSVSGsQRISSIY).
  Evidence (PMID 11877377; Homo sapiens): Here we report that smc1 is a component of the dna damage response network that functions as an effector in the atm/nbs1-dependent s-phase checkpoint pathway. Smc1 associates with brca1 and is phosphorylated in response to ir in an atm- and nbs1-dependent manner. Using mass spectrometry, we established that atm phosphorylates s957 and s966 of smc1 in vivo.